Bromocriptine
KEGG compound C06856

Properties:
Formula: C32H40BrN5O5
Exact mass: 653.2213
Mol weight: 654.59

Comment:
Same as: D03165

Cross-references:
CAS: 25614-03-3
PubChem: 9074
ChEBI: 3181
PDB-CCD: 08Y[PDBj]
NIKKAJI: J16.988I
